umbelliferone biosynthesis

Organisms with evidence: Arabidopsis thaliana, Petunia x hybrida, Rhodopseudomonas palustris CGA009, Hypericum calycinum, Lithospermum erythrorhizon, Sphingomonas sp. SYK6, Petroselinum crispum, Ipomoea batatas, Ruta graveolens
Source: MetaCyc

Reactions in order:
1. 4-coumarate + coenzyme A + ATP => (E)-4-coumaroyl-CoA + AMP + diphosphate (EC 6.2.1.12; 4-COUMARATE--COA-LIGASE-RXN)
   enzyme: 4-coumarate coenzyme A ligase [Arabidopsis thaliana], encoded by 4CL2 (At3g21240), 4CL1 (At1g51680), 4CL3 (At1g65060), 4CL5
   enzyme: 4-coumarate:CoA ligase [Petunia x hybrida], encoded by CNL (I3PB36); located in peroxisome
   enzyme: 4-coumarate-CoA ligase [Rhodopseudomonas palustris], encoded by couB (Q6N8W6); cofactors: Mg2+
   enzyme: 4-coumarate:CoA ligase [Hypericum calycinum], encoded by CNL (J9ZU73); activated by Mg2+, K+; located in peroxisome
   enzyme: 4-coumarate coenzyme A ligase [Lithospermum erythrorhizon], encoded by LE4CL-1 (Q42879); activated by Mg2+ (allosteric); located in cytosol
   enzyme: 4-coumaroyl-CoA synthetase [Sphingomonas sp. SYK6], encoded by ferA (Q8RR27)
   enzyme: 4-coumarate coenzyme A ligase, gene not recorded
   enzyme: 4-coumarate--CoA ligase [Petroselinum crispum], encoded by 4CL2 (P14913); cofactors: Mg2+
   enzyme: 4-coumarate coenzyme A ligase, gene not recorded; cofactors: Mg2+
2. (E)-4-coumaroyl-CoA + 2-oxoglutarate + oxygen => 2,4-dihydroxycinnamoyl-CoA + succinate + CO2 (EC 1.14.11.62; RXN-12963)
   enzyme: 4-coumaroyl 2-hydroxylase [Ipomoea batatas], encoded by C2'H (G9M9M4); cofactors: Fe2+
   enzyme: 4-coumaroyl 2-hydroxylase [Ruta graveolens], encoded by Diox4 (W5QJZ5); cofactors: Fe2+; inhibited by psoralen (competitive)
3. 2,4-dihydroxycinnamoyl-CoA => umbelliferone + coenzyme A (RXN-12965; spontaneous)

Genes (10): 4CL2, CNL, couB, 4CL1, LE4CL-1, ferA, 4CL3, 4CL5, C2'H, Diox4

Identifier: PWY-6982
Pathway class: Coumarins Biosynthesis
Linked pathways: 4-coumarate -> phenylpropanoid biosynthesis, initial reactions
Expected taxonomic range: Viridiplantae
